The anatomic and molecular mechanisms of sepsis-mediated sympathoexcitation and ghrelin's anti-inflammatory effect via sympathoinhibition
Ghrelin-mediated sympathoinhibition and suppression of inflammation in sepsis. Cletus Cheyuo, et al. Am J Physiol Endocrinol Metab. 2012 Feb;302(3):E265-E272. PMC3287362, Fig. 1

Schematic representation of the anatomic and molecular mechanisms of sepsis-mediated sympathoexcitation and ghrelin's anti-inflammatory effect via sympathoinhibition. A: sepsis-mediated sympathoexcitation is represented by blue arrow. Bacterial sepsis leads to the release of lipopolysaccharide (LPS), which reaches the liver via the portal vein. In the liver, LPS stimulates toll-like receptor-4 (TLR4) on Kupffer cells (KC) leading to NK-κB-mediated release of proinflammatory cytokines such as TNF-α and IL-6. Pyrogenic cytokines such as IL-6 and IL-1β enter the brain through the circumventricular organs, where they stimulate vascular endothelial cells (EC) to release prostaglandin E2. Prostaglandin E2 stimulates neurons of the preoptic area (POA) of the hypothalamus, leading to an excitatory output to the paraventricular nucleus (PVN), which in turn stimulates the rostral ventrolateral medulla (RVLM). Excitatory glutaminergic output from the RVLM stimulates sympathetic preganglionic neurons in the intermediolateral column of the spinal cord, which in turn stimulates sympathetic postganglionic neurons in the sympathetic chain, leading to the release of norepinephrine (NE) at target organs, including the gut. NE binds to α2A-adrenergic receptor (α2A-AR) on Kupffer cells in the liver, leading to activation of p38 MAP kinase pathway. The p38 MAP kinase pathway, acting synergistically with the LPS-induced NF-κB pathway, leads to augmented proinflammatory cytokine secretion by Kupffer cells (see inset of Kupffer cell). Proinflammatory cytokines, together with sepsis-associated hypoglycemia (↓Glucose) and acidosis, contribute to norepinephrine release by activation of the RVLM. B: ghrelin-mediated sympathoinhibition is represented by red arrow. Ghrelin, produced mainly in the stomach, reaches the brain by crossing the blood-brain barrier. At the nucleus tractus solitarius (NTS), ghrelin stimulates growth hormone secretagogue receptor type 1a (GHSR-1a) on vagal afferents, leading to suppression of glutamate release (see inset of NTS neuron-vagal afferent synapse). The effect of ghrelin signaling at the NTS may be transmitted, by as yet unclear mechanisms, directly or indirectly [via nucleus ambiguus (NA)] to the interneurons of the caudal ventrolateral medulla (CVLM), leading to GABAergic inhibition of sympathetic outflow from the RVLM. Ghrelin may also inhibit sympathetic outflow by stimulating agouti-related protein (AgRP)-neuropeptide Y (NPY) neurons of the arcuate nucleus (ARC). Ghrelin-mediated phosphorylation of AMPK leads to activation of calcium channels. The resulting calcium influx could trigger the release of GABA from synaptic vesicles (see inset of AgRP-NPY neuron-PVN neuron synapse). This results in GABAergic inhibition of the PVN, leading to dampening of the stimulating effect of the PVN on the RVLM. The overall effect of ghrelin-mediated sympathoinhibition is suppression of norepinephrine-induced cytokine release.

Candidate Homo sapiens genes, from OCR of the figure and alias matching: NTS, ARC, AR, TLR4
